Richards2016 - Genome-scale metabolic reconstruction of Methanococcus maripaludis (iMR539) (BioModels BIOMD0000001099): Lysine Biosynthesis DAP Pathway
Organism: Methanococcus maripaludis
8 reactions and 7 genes.

- H+ + ATP + L-Aspartate <-> ADP + 4-Phospho-L-aspartate in the cytosol. ATP:L-aspartate 4-phosphotransferase (EC 2.7.2.4), encoded by MMP1017.
- L-Aspartate4-semialdehyde + Pyruvate -> H+ + 2 H2O + Dihydrodipicolinate in the cytosol. L-Aspartate-4-semialdehyde hydro-lyase (adding pyruvate and (EC 4.2.1.52), encoded by MMP0576.
- H+ + NADPH + Dihydrodipicolinate -> NADP + tetrahydrodipicolinate in the cytosol. 2,3,4,5-Tetrahydrodipicolinate:NADP+ oxidoreductase (EC 1.3.1.26), encoded by MMP0923.
- Acetyl-CoA + H2O + tetrahydrodipicolinate -> CoA + L-2-Acetamido-6-oxopimelate in the cytosol. Acetyl-CoA:L-2,3,4,5-tetrahydrodipicolinate N2-acetyltransferase (EC 2.3.1.89), encoded by MMP0350.
- L-Glutamate + L-2-Acetamido-6-oxopimelate -> 2-Oxoglutarate + N-acetyl-LL-2,6-diaminopimelate in the cytosol. Acetyl-L,L-diaminopimelate aminotransferase (EC 2.6.1.-), encoded by MMP1072.
- H2O + N-acetyl-LL-2,6-diaminopimelate -> Acetate + LL-2,6-Diaminopimelate in the cytosol. N6-Acetyl-LL-2,6-diaminoheptanedioate amidohydrolase (EC 3.5.1.47), no gene assigned.
- LL-2,6-Diaminopimelate <-> meso-2,6-Diaminopimelate in the cytosol. LL-2,6-Diaminoheptanedioate 2-epimerase (EC 5.1.1.7), encoded by MMP0917.
- H+ + meso-2,6-Diaminopimelate -> CO2 + L-Lysine in the cytosol. meso-2,6-Diaminoheptanedioate carboxy-lyase (EC 4.1.1.20), encoded by MMP1200.

Genes: MMP0917, MMP1200, MMP1017, MMP0576, MMP0350, MMP1072, MMP0923